MetaCyc pathway class: L-pyrrolysine Biosynthesis

ModelSEED biochemistry holds 4 reactions in this class.

Broader classes: Proteinogenic Amino Acid Biosynthesis; Amino Acid Biosynthesis

Reactions placed directly in the class:
rxn19159 | (2R,3R)-3-methylornithine synthase | L-Lysine <=> (2R,3R)-3-methylornithine | EC 5.4.99.58; dG'0 -0.3 +/- 0.5 kcal/mol (eQuilibrator)
rxn23366 | (2R,3R)-3-methylornithyl-N6-lysine synthase | ATP + L-Lysine + (2R,3R)-3-methylornithine <=> ADP + Phosphate + H+ + (2R,3R)-3-methylornithinyl-N6-lysine | dG'0 -6.3 +/- 0.6 kcal/mol (eQuilibrator)
rxn23370 | (3R)-3-methyl-D-glutamyl-semialdehyde-Nepsilon-L-lysine synthase | Acceptor + (2R,3R)-3-methylornithinyl-N6-lysine <=> NH3 + (2R,3R)-3-methylglutamyl-5-semialdehyde-N6-lysine + Donor-H2
rxn47287 | (3R)-3-methyl-D-glutamyl-semialdehyde-Nepsilon-L-lysine synthase | NAD + (2R,3R)-3-methylornithinyl-N6-lysine <=> NADH + NH3 + 2 H+ + Pyrrolysine